Organism: Acetivibrio thermocellus (strain ATCC 27405 / DSM 1237 / JCM 9322 / NBRC 103400 / NCIMB 10682 / NRRL B-4536 / VPI 7372) (Clostridium thermocellum)

Member: S-adenosylmethionine:tRNA ribosyltransferase-isomerase, gene queA (Cthe_0959), UniProt A3DE14, EC 2.4.99.17
  7-aminomethyl-7-carbaguanosine(34) in tRNA + S-adenosyl-L-methionine = epoxyqueuosine(34) in tRNA + adenine + L-methionine + 2 H(+) [RHEA:32155]
  Location: Cytoplasm
  Function: Transfers and isomerizes the ribose moiety from AdoMet to the 7-aminomethyl group of 7-deazaguanine (preQ1-tRNA) to give epoxyqueuosine (oQ-tRNA).
  Evidence for the pathway: by sequence model
Member: Queuine tRNA-ribosyltransferase, gene tgt (Cthe_0958), UniProt A3DE13, EC 2.4.2.29
  7-aminomethyl-7-carbaguanine + guanosine(34) in tRNA = 7-aminomethyl-7-carbaguanosine(34) in tRNA + guanine [RHEA:24104]
  Cofactors: Zn(2+)
  Evidence for the pathway: by sequence model

Pathway: tRNA-queuosine biosynthesis (trna modification) in Acetivibrio thermocellus (strain ATCC 27405 / DSM 1237 / JCM 9322 / NBRC 103400 / NCIMB 10682 / NRRL B-4536 / VPI 7372) (Clostridium thermocellum).
